Floxuridine (USP/INN)
KEGG drug D04197
Also called: FUDR (TN)

[Properties]
- Formula: C9H11FN2O5
- Exact mass: 246.0652
- Mol weight: 246.19

[Efficacy]
- Antineoplastic, Antiviral, Antimetabolite

[Diseases]
- Gastrointestinal adenocarcinoma

[Targets]
- TYMS

[Pathways of the targets]
- Pyrimidine metabolism (hsa00240)
- One carbon pool by folate (hsa00670)

[Class]
- Antineoplastic
- DG02018  Antimetabolite
- DG01958  Nucleic acid derivative, antineoplastic
- DG01935  Fluoropyrimidine antineoplastic

[Classification]
- Anatomical Therapeutic Chemical (ATC) classification > L ANTINEOPLASTIC AND IMMUNOMODULATING AGENTS > L01 ANTINEOPLASTIC AGENTS > L01B ANTIMETABOLITES > L01BC Pyrimidine analogues > L01BC09 Floxuridine
- USP drug classification > Antineoplastics > Antimetabolites > Floxuridine
- Drug groups > Antineoplastic > DG02018  Antimetabolite > DG01958  Nucleic acid derivative, antineoplastic > DG01935  Fluoropyrimidine antineoplastic
- Drug classes > Antineoplastic > DG02018  Antimetabolite
- Target-based classification of drugs > Enzymes > Transferases (EC2) > Methyltransferases > TYMS

[Comment]
- Same as: C11736
- ATC code: L01BC09
- Product: D04197<US>

[Cross-references]
- CAS: 50-91-9
- PubChem: 47206143
- LigandBox: D04197
- NIKKAJI: J4.488A
